MNXR162425: RE2954

Reaction: dTDP + H(+) + phosphoenolpyruvate = pyruvate + dTTP
Mass and charge balanced.
Compounds:
- dTDP (MNXM152; chebi:58369), C10H13N2O11P2, charge -3, SMILES CC1=CN([C@H]2C[C@H](O)[C@@H](COP(=O)([O-])OP(=O)([O-])[O-])O2)C(=O)NC1=O
- H(+) (MNXM1; mnx:PROTON), H, charge 1, SMILES [H+]
- phosphoenolpyruvate (MNXM73; chebi:58702), C3H2O6P, charge -3, SMILES C=C(OP(=O)([O-])[O-])C(=O)[O-]
- pyruvate (MNXM23; chebi:15361), C3H3O3, charge -1, SMILES CC(=O)C(=O)[O-]
- dTTP (MNXM394; chebi:37568), C10H13N2O14P3, charge -4, SMILES CC1=CN([C@H]2C[C@H](O)[C@@H](COP(=O)([O-])OP(=O)([O-])OP(=O)([O-])[O-])O2)C(=O)NC1=O

The same reaction in each source database:
- BiGG PYK6 (RE2954): DTTP C10H13N2O14P3 + Pyruvate = DTDP C10H13N2O11P2 + H+ + Phosphoenolpyruvate
- VMH RE2954C: h + Phosphoenolpyruvate + dTDP => Pyruvate + dTTP
